Curated chemical-gene interactions, Comparative Toxicogenomics Database
Organism: Homo sapiens

The compound binds to protein:
- ADRA2A, ADRA2C (PMID 20217639)

The compound results in decreased activity of protein:
- CA1, CA2 (PMID 28800181)

The compound results in increased activity of protein:
- NMUR2 (PMID 24598981)

Interactions in context:
- the compound binds to and results in increased activity of ADRA1A protein (PMID 20217639)
- the compound inhibits the reaction [Epinephrine results in increased activity of ADRB2 protein] (PMID 30155694)
- the compound inhibits the reaction [IL4 protein results in increased expression of and results in increased secretion of CCL11 protein] (PMID 25111027)

Effects on cell and tissue processes:
- the compound results in increased glutathione metabolic process, in Hep G2 Cells (PMID 31004705)
- [the compound results in increased glutathione metabolic process] which results in increased abundance of Glutathione, in Hep G2 Cells (PMID 31004705)
- the compound results in increased lipid catabolic process, in Adipocytes, White (PMID 10344530)
- [[Polystyrenes results in increased abundance of Microplastics] which affects metabolic process] which results in increased abundance of the compound, in Liver, Epithelial Cells, Cell Line, Transformed (PMID 38065500)
- the compound results in increased negative regulation of cell population proliferation, in Hep G2 Cells (PMID 31004705)
- the compound inhibits the reaction [IL4 protein results in increased positive regulation of eosinophil chemotaxis], in Eosinophils, Cell Line, Tumor (PMID 25111027)
- the compound results in increased positive regulation of glutathione peroxidase activity, in Hep G2 Cells (PMID 31004705)
- the compound inhibits the reaction [N-Formylmethionine Leucyl-Phenylalanine results in increased positive regulation of reactive oxygen species biosynthetic process], in Neutrophils (PMID 17109845)
- the compound inhibits the reaction [Tetradecanoylphorbol Acetate results in increased positive regulation of reactive oxygen species biosynthetic process], in Neutrophils (PMID 17109845)
- the compound results in increased positive regulation of reactive oxygen species biosynthetic process, in Hep G2 Cells (PMID 31004705)

Compound: Synephrine (MeSH D013578)
